Organism: Teredinibacter turnerae (strain ATCC 39867 / T7901)

Member: Bifunctional protein FolD, gene folD (TERTU_1926), UniProt C5BI30, EC 1.5.1.5, 3.5.4.9
  (6R)-5,10-methylene-5,6,7,8-tetrahydrofolate + NADP(+) = (6R)-5,10-methenyltetrahydrofolate + NADPH [RHEA:22812]
  (6R)-5,10-methenyltetrahydrofolate + H2O = (6R)-10-formyltetrahydrofolate + H(+) [RHEA:23700]
  Evidence for the pathway: by sequence model
Member: Serine hydroxymethyltransferase, gene glyA (TERTU_3707), UniProt C5BS91, EC 2.1.2.1
  (6R)-5,10-methylene-5,6,7,8-tetrahydrofolate + glycine + H2O = (6S)-5,6,7,8-tetrahydrofolate + L-serine [RHEA:15481]
  Cofactors: pyridoxal 5'-phosphate
  Location: Cytoplasm
  Function: Catalyzes the reversible interconversion of serine and glycine with tetrahydrofolate (THF) serving as the one-carbon carrier. This reaction serves as the major source of one-carbon groups required for the biosynthesis of purines, thymidylate, methionine, and other important biomolecules. Also exhibits THF-independent aldolase activity toward beta-hydroxyamino acids, producing glycine and aldehydes, via a retro-aldol mechanism.
  Evidence for the pathway: by sequence model

Pathway: tetrahydrofolate interconversion (one-carbon metabolism) in Teredinibacter turnerae (strain ATCC 39867 / T7901).
